Organism: Escherichia coli K-12 MG1655
Source: RegulonDB 14.5
Location: 2994460-2995092, reverse strand
Promoter sequences: the transcription start is the capital letter

Genes in order:
1. ygeL (b2856): protein YgeL
2. ygeK (b2855): putative DNA-binding transcriptional regulator YgeK

Transcription units:
- ygeL, ygeK. Weak evidence.

Operon: ygeLK
